2810008D09Rik: innate immunity interactions
Curated in InnateDB. Organism: Mus musculus.

Complex of 291 interactors (physical association; G3bp1 rna, Mug1 rna, Sepsecs rna, Kif24 rna, Rtn3 rna, Tmem210 rna, Bpifb5 rna, Bcas1 rna, Mamld1 rna, 4933411K16Rik rna, Mfge8 rna, Tead3 rna, Cope rna, P4htm rna, Dnttip1 rna, Rab11fip2 rna, Dnajc10 rna, Src rna, Fbxo28 rna, Fstl4 rna, Mrpl15 rna, Zc3h10 rna, Mob3b rna, Mt4 rna, Bdkrb1 rna, Hmox1 rna, 6030452D12Rik rna, Ubr3 rna, Ikbke rna, Ctnna1 rna, Dcaf7 rna, Kndc1 rna, Camk1g rna, Dcaf5 rna, Hira rna, Ranbp2 rna, Kpnb1 rna, Mink1 rna, BC025446 rna, 1700019G17Rik rna, Ddx17 rna, Taar9 rna, Pgf rna, Mapk8ip2 rna, Rps2 rna, Slc25a4 rna, Chid1 rna, Slc25a1 rna, Pycrl rna, Tmprss3 rna, Gm6460 rna, Draxin rna, Tnxb rna, Fus rna, Rangap1 rna, Stk17b rna, Gtpbp6 rna, Fgfr4 rna, Miox rna, 2310061C15Rik rna, Tnrc6c rna, Nlrc5 rna, Epn1 rna, Dlst rna, Neu1 rna, Asb13 rna, Rere rna, Luc7l2 rna, Srsf1 rna, Ccnc rna, Ebf4 rna, Chd4 rna, Mknk2 rna, Hadh rna, Scarf2 rna, 2310036O22Rik rna, Acsf2 rna, Cxcr4 rna, Ddi2 rna, Mtch2 rna, Zfp692 rna, Ifngr2 rna, March6 rna, Rundc3a rna, Snhg3 rna, Kpna2 rna, Sox15 rna, BC005537 rna, Hdac10 rna, Pcsk7 rna, Npm3 rna, Pfkl rna, Gabarap rna, Serpina10 rna, Ddx51 rna, Sdk2 rna, Csnk1g2 rna, Pi4ka rna, Rnf115 rna, Sumo3 rna, Gnpat rna, Masp2 rna, Tbrg4 rna, Vamp2 rna, Sdf2l1 rna, Alg9 rna, Cth rna, Parvg rna, Tssk5 rna, Sh3rf1 rna, Zranb2 rna, Sec24c rna, Recql5 rna, Psmd6 rna, Parl rna, Rsl24d1 rna, Rnf5 rna, Mdn1 rna, Rab4b rna, Rexo1 rna, Thumpd3 rna, Atp13a2 rna, Pou2af1 rna, Timm23 rna, Chd3 rna, Tmbim6 rna, Ifrd2 rna, Srsf5 rna, Gnas rna, Smg5 rna, Hnrnpab rna, Mal rna, Pex19 rna, Srpr rna, Rnf4 rna, Olfr1163 rna, Traf2 rna, Bap1 rna, Aspa rna, Shisa5 rna, Acaca rna, Ddx50 rna, Olfr684 rna, Rbx1 rna, Coq6 rna, Dtnb rna, Eif4g1 rna, Morc2a rna, Opn5 rna, Anapc2 rna, Lrrc33 rna, Rabggtb rna, Pdia6 rna, Tcf3 rna, Glt8d1 rna, Wdr61 rna, Inhbb rna, Adnp2 rna, Ilf3 rna, Ubp1 rna, Ranbp3 rna, R3hdm1 rna, Mcm7 rna, Xrn2 rna, Hiat1 rna, Mcm4 rna, Pa2g4 rna, P2rx4 rna, Dand5 rna, Slc29a1 rna, Elovl1 rna, Ccna2 rna, Rbm38 rna, Dtymk rna, Appbp2 rna, ORF61 rna, Mef2d rna, Mkrn1 rna, Tkt rna, Ddx49 rna, Dgkz rna, Amy1 rna, Nat10 rna, Ankzf1 rna, Cabin1 rna, Ptp4a2 rna, Lactb2 rna, Pml rna, Imp3 rna, Polr2d rna, Bst2 rna, Emd rna, 2010204K13Rik rna, D4Wsu53e rna, Lrrc71 rna, Rcl1 rna, Arhgap23 rna, Ahcy rna, Bhlhe40 rna, Cyb5r1 rna, Bag3 rna, Ivns1abp rna, Lphn1 rna, Ak2 rna, Spcs3 rna, Tug1 rna, Nedd8 rna, B4galt1 rna, Pitpnm2 rna, 2410001C21Rik rna, Actc1 rna, Rasal1 rna, Rnf123 rna, TDPOZ1 rna, 1300001I01Rik rna, Xrcc6bp1 rna, Rer1 rna, Cyb5b rna, Pcnp rna, Stmn1 rna, Nup62 rna, Gna11 rna, Ncapd2 rna, Dpp7 rna, Vipas39 rna, Arfgap1 rna, Cd72 rna, Mll2 rna, Klhdc2 rna, Mll3 rna, Rmnd1 rna, 2810008D09Rik rna, Wdr77 rna, Slc35c2 rna, Tlk2 rna, Pdcd6 rna, Irf3 rna, Rgl2 rna, Rrnad1 rna, Clk1 rna, BC005624 rna, Zcchc17 rna, Fermt3 rna, Dync1li1 rna, Ing4 rna, Ace rna, Mettl22 rna, Tef rna, Dnaja3 rna, Pafah1b3 rna, Pdcd11 rna, Atp2a1 rna, Sall1 rna, Ctsa rna, Atg4d rna, Rbm6 rna, Slc25a12 rna, Psmb7 rna, Dctn2 rna, Ino80 rna, Chtop rna, Fbxl3 rna, Bmi1 rna, Csnk1d rna, Arl1 rna, Clcn4-2 rna, Tuba3a rna, Oxct1 rna, Trim25 rna, Tbc1d23 rna, Pnp rna, Mbtd1 rna, Trim11 rna, Akt3 rna, Kif1c rna, Prpsap1 rna, Smap2 rna, Larp1 rna, Olfr456 rna, Supt4h1 rna, Spata2 rna, Uhrf1bp1l rna, Sae1 rna). rna immunoprecipitation, B cell, spleen, PMID 23553835